Calcitonin receptor (gene CALCR, UniProt P30988, HMDBP12709); also called CT-R

Organism: Homo sapiens
Specific function: This is a receptor for calcitonin. The activity of this receptor is mediated by G proteins which activate adenylyl cyclase. The calcitonin receptor is thought to couple to the heterotrimeric guanosine triphosphate-binding protein that is sensitive to cholera toxin.Receptor for calcitonin but is unable to couple to G proteins and activate adenylyl cyclase (PubMed:7476993). Does not undergo receptor internalization following ligand binding (PubMed:7476993).
Domains: 7tm_2 (PF00002), HRM (PF02793)

Pathways
Neuroactive ligand-receptor interaction (map04080); Osteoclast differentiation (map04380)

Associated metabolites
Calcitonin

Gene Ontology
Biological process: cross-receptor inhibition within G protein-coupled receptor heterodimer; G-protein coupled receptor signaling pathway; negative regulation of inflammatory response to antigenic stimulus; positive regulation of peptidyl-serine phosphorylation; amylin receptor signaling pathway; positive regulation of protein kinase A signaling cascade; positive regulation of calcium ion import across plasma membrane; response to amyloid-beta; adenylate cyclase-modulating G protein-coupled receptor signaling pathway; positive regulation of adenylate cyclase activity; positive regulation of ERK1 and ERK2 cascade; response to glucocorticoid stimulus; positive regulation of cell death; adenylate cyclase-activating G-protein coupled receptor signaling pathway; positive regulation of protein kinase B signaling cascade; positive regulation of gene expression; cell surface receptor signaling pathway; elevation of cytosolic calcium ion concentration
Cellular component: axon; integral to plasma membrane; plasma membrane; amylin receptor complex 1; amylin receptor complex 3; amylin receptor complex 2
Molecular function: amylin receptor activity; G-protein coupled peptide receptor activity; beta-amyloid binding; calcitonin gene-related peptide receptor activity; calcitonin binding; calcitonin receptor activity

References
PMID 14702039, PMID 15489334, PMID 12690205, PMID 15340161, PMID 12853948, PMID 15086532, PMID 1331173, PMID 8078488, PMID 7588285, PMID 8143880, PMID 10570950, PMID 7720653, PMID 7733946, PMID 9675109, PMID 9571205, PMID 9817931, PMID 15563840, PMID 7476993, PMID 10860825, PMID 22946511